Organism: Saccharomyces cerevisiae S288C
Source: YMDB

Reactions of these enzymes among the pathway's metabolites
1. PA(16:0/16:0) + hydron + Cytidine triphosphate => Pyrophosphate + CDP-DG(16:0/16:0); enzyme: Phosphatidate cytidylyltransferase (CDS1), Phosphatidate cytidylyltransferase, mitochondrial (TAM41)
2. CDP-DG(16:0/16:0) + Glycerol 3-phosphate => PGP(16:0/16:0) + hydron + Cytidine monophosphate; enzyme: CDP-diacylglycerol--glycerol-3-phosphate 3-phosphatidyltransferase (PGS1)
3. PGP(16:0/16:0) + water => phosphate + PG(16:0/16:0); enzyme: Phosphatidylglycerophosphatase GEP4, mitochondrial (GEP4)
4. PG(16:0/16:0) + CDP-DG(16:0/16:0) => Cytidine monophosphate + hydron + CL(16:0/16:0/16:0/16:0); enzyme: Cardiolipin synthase (CRD1)
5. CL(16:0/16:0/16:0/16:0) => 1-MLCL(0:0/16:0/16:0/16:0); enzyme: Cld1p (N1P9W4)
6. 2-MLCL(16:0/16:0/16:0/0:0) => CL(16:0/16:0/16:0/16:0); enzyme: Taz1p (N1NWI7)

Proteins
Probable 1-acyl-sn-glycerol-3-phosphate acyltransferase (SLC1, YDL052C, P33333); Glycerol-3-phosphate O-acyltransferase 1 (GPT1, YBL011W, P32784); Glycerol-3-phosphate O-acyltransferase 2 (GPT2, YKR067W, P36148); Lysophospholipid acyltransferase (ALE1, YOR175C, Q08548); CDP-diacylglycerol--glycerol-3-phosphate 3-phosphatidyltransferase (PGS1, YCL004W, P25578); Phosphatidate cytidylyltransferase (CDS1, YBR029C, P38221); Cardiolipin synthase (CRD1, YDL142C, Q07560); Lipase 5 (TGL5, YOR081C, Q12043); Lipase 4 (TGL4, YKR089C, P36165); Phosphatidylglycerophosphatase GEP4, mitochondrial (GEP4, YHR100C, P38812); Taz1p (N1NWI7); Cld1p (N1P9W4); Mitochondrial distribution and morphology protein 35 (MDM35, YKL053C-A, O60200); Mitochondrial distribution and morphology protein 10 (MDM10, YAL010C, P18409); Maintenance of mitochondrial morphology protein 1 (MMM1, YLL006W, P41800); Mitochondrial distribution and morphology protein 34 (MDM34, YGL219C, P53083); Phosphatidate cytidylyltransferase, mitochondrial (TAM41, YGR046W, P53230); Protein UPS1, mitochondrial (UPS1, YLR193C, Q05776); Lysophosphatidic acid:oleoyl-CoA acyltransferase 1 (LOA1, YPR139C, Q06508); Mitochondrial distribution and morphology protein 12 (MDM12, YOL009C, Q92328)

Metabolites
Coenzyme A; Glycerol 3-phosphate; Pyrophosphate; LPA(16:0/0:0); Cytidine triphosphate; Palmityl-CoA; Dihydroxyacetone phosphate; Cytidine monophosphate; NADPH; NADP; hexadec-2-enoyl-CoA; palmitoyl-CoA; hydron; water; phosphate; PA(16:0/16:0); PA(16:0/16:1(9Z)); CL(16:0/16:0/16:0/16:0); 1-MLCL(0:0/16:0/16:0/16:0); 2-MLCL(16:0/16:0/16:0/0:0); CDP-DG(16:0/16:0); PGP(16:0/16:0); PG(16:0/16:0); Glycerone phosphate

Pathway: Cardiolipin Biosynthesis (PW002431)